Methadone (cpd04417) in ModelSEED biochemistry

formula C21H28NO, charge 1, mass 310.0; SMILES CCC(=O)C(CC(C)[NH+](C)C)(c1ccccc1)c1ccccc1; InChIKey USSIQXCVUWKGNF-UHFFFAOYSA-O

KEGG C07163

Consumed in:
- Methadone => EDDP (rxn11866, EC 1.14.14.1)
- Methadone => 2-Ethylidene-1,5-dimethyl-3,3-diphenylpyrrolidine (rxn39893)